Biosynthesis of menaquinone

Organism: Bacillus subtilis 168
Source: SubtiWiki functional category

Parent categories: Metabolism > Additional metabolic pathways > Biosynthesis of cofactors

Genes and their functions:
- hepS (BSU_22760): menaquinone biosynthesis
   product: heptaprenyl diphosphate synthase component I (together with hepT)
   EC: 2.5.1.30
   reaction: (2E,6E)-farnesyl diphosphate + 4 isopentenyl diphosphate => all-trans-heptaprenyl diphosphate + 4 diphosphate (according to UniProt)
- hepT (BSU_22740): menaquinone biosynthesis
   product: heptaprenyl diphosphate synthase component II (together with hepS)
   EC: 2.5.1.30
   reaction: (2E,6E)-farnesyl diphosphate + 4 isopentenyl diphosphate => all-trans-heptaprenyl diphosphate + 4 diphosphate (according to UniProt)
   localization: cytoplasm (according to Swiss-Prot)
- menA (BSU_38490): biosynthesis of menaquinone
   product: probable 1,4-dihydroxy-2-naphthoate octaprenyltransferase
   EC: 2.5.1.74
   reaction: 1,4-dihydroxy-2-naphthoate + all-trans-polyprenyl diphosphate + H+ => 2-demethylmenaquinol + CO2 + diphosphate (according to UniProt)
   localization: cell membrane (according to UniProt)
   essential: yes
- menB (BSU_30800): biosynthesis of menaquinone
   product: naphthoate synthase
   EC: 4.1.3.36
   reaction: 2-succinylbenzoyl-CoA + H+ => 1,4-dihydroxy-2-naphthoyl-CoA + H2O (according to UniProt)
   modification: phosphorylated on Arg-78 and Arg-269 [PMID 31221751, 22517742]
   essential: yes
- menC (BSU_30780): biosynthesis of menaquinone
   product: O-succinylbenzoate synthase
   EC: 4.2.1.113
   reaction: (1R,6R)-6-hydroxy-2-succinyl-cyclohexa-2,4-diene-1-carboxylate => 2-succinylbenzoate + H2O (according to UniProt)
   essential: yes
- menD (BSU_30820): biosynthesis of menaquinone
   product: 2-succinyl-6-hydroxy-2,4-cyclohexadiene-1-carboxylate synthase / 2-oxoglutarate decarboxylase
   EC: 2.2.1.9
   reaction: 2-oxoglutarate + H+ + isochorismate => 5-enolpyruvoyl-6-hydroxy-2-succinyl-cyclohex-3-ene-1-carboxylate + CO2 (according to UniProt)
   cofactors: thiamine pyrophosphate, divalent metal ion such as Mn(2+)) [PMID 20600129]
   essential: yes
- menE (BSU_30790): biosynthesis of menaquinone
   product: o-succinylbenzoate-CoA ligase
   EC: 6.2.1.26
   reaction: ATP + 2-succinylbenzoate + CoA => AMP + diphosphate + 2-succinylbenzoyl-CoA [PMID 39422507]
   modification: menE is acetylated on Lys-471 by acuA, acetylation results in inactivation of menE [PMID 39422507]; deacetylation is catalyzed by srtN [PMID 39422507]
   essential: yes
- menF (BSU_30830): biosynthesis of menaquinone
   product: menaquinone-specific isochorismate synthase
   EC: 5.4.4.2
   reaction: chorismate => isochorismate (according to UniProt)
- menH (BSU_22750): biosynthesis of menaquinone
   product: menaquinone biosynthesis methyltransferase
   EC: 2.1.1.163
   reaction: 2-demethylmenaquinol + S-adenosyl-L-methionine => menaquinol + H+ + S-adenosyl-L-homocysteine (according to UniProt)
